iSFxv_1172: Membrane Lipid Metabolism
Organism: Shigella flexneri 2002017
52 reactions and 14 genes.

- Butanoyl-CoA + FAD <-> Crotonoyl-CoA + FADH2 in the cytosol. Acyl-CoA dehydrogenase (butanoyl-CoA) (EC 1.3.99.3, 1.3.8.1, 1.3.99.-, 1.3.3.6, 1.3.8.7), encoded by fadE [SFxv_0288].
- (S)-3-Hydroxybutanoyl-CoA <-> Crotonoyl-CoA + H2O in the cytosol. 3-hydroxyacyl-CoA dehydratase (3-hydroxybutanoyl-CoA) (EC 4.2.1.150, 4.2.1.17, 4.2.1.55), encoded by fadB [SFxv_4275] or fadJ [SFxv_2664].
- FAD + Hexanoyl-CoA (n-C6:0CoA) <-> FADH2 + Trans-Hex-2-enoyl-CoA in the cytosol. Acyl-CoA dehydrogenase (hexanoyl-CoA) (EC 1.3.99.3), encoded by fadE [SFxv_0288].
- (S)-3-Hydroxyhexanoyl-CoA <-> H2O + Trans-Hex-2-enoyl-CoA in the cytosol. 3-hydroxyacyl-CoA dehydratase (3-hydroxyhexanoyl-CoA) (EC 4.2.1.17, 4.2.1.74), encoded by fadB [SFxv_4275] or fadJ [SFxv_2664].
- FAD + Octanoyl-CoA (n-C8:0CoA) <-> FADH2 + Trans-Oct-2-enoyl-CoA in the cytosol. Acyl-CoA dehydrogenase (octanoyl-CoA) (EC 1.3.99.3, 1.3.99.-, 1.3.3.6, 1.3.8.8, 1.3.8.7), encoded by fadE [SFxv_0288].
- (S)-3-Hydroxyoctanoyl-CoA <-> H2O + Trans-Oct-2-enoyl-CoA in the cytosol. 3-hydroxyacyl-CoA dehydratase (3-hydroxyoctanoyl-CoA) (EC 4.2.1.17, 4.2.1.74), encoded by fadB [SFxv_4275] or fadJ [SFxv_2664].
- Decanoyl-CoA (n-C10:0CoA) + FAD <-> Trans-Dec-2-enoyl-CoA + FADH2 in the cytosol. Acyl-CoA dehydrogenase (decanoyl-CoA) (EC 1.3.99.3), encoded by fadE [SFxv_0288].
- (S)-3-Hydroxydecanoyl-CoA <-> Trans-Dec-2-enoyl-CoA + H2O in the cytosol. 3-hydroxyacyl-CoA dehydratase (3-hydroxydecanoyl-CoA) (EC 4.2.1.17, 4.2.1.74), encoded by fadB [SFxv_4275] or fadJ [SFxv_2664].
- Dodecanoyl-CoA (n-C12:0CoA) + FAD <-> Trans-Dodec-2-enoyl-CoA + FADH2 in the cytosol. Acyl-CoA dehydrogenase (dodecanoyl-CoA) (EC 1.3.99.3, 1.3.99.-, 1.3.3.6, 1.3.8.8, 1.3.8.7), encoded by fadE [SFxv_0288].
- (S)-3-Hydroxydodecanoyl-CoA <-> Trans-Dodec-2-enoyl-CoA + H2O in the cytosol. 3-hydroxyacyl-CoA dehydratase (3-hydroxydodecanoyl-CoA) (EC 4.2.1.17, 4.2.1.74), encoded by fadB [SFxv_4275] or fadJ [SFxv_2664].
- FAD + Tetradecanoyl-CoA (n-C14:0CoA) <-> FADH2 + Trans-Tetradec-2-enoyl-CoA in the cytosol. Acyl-CoA dehydrogenase (tetradecanoyl-CoA) (EC 1.3.99.3, 1.3.8.9, 1.3.99.-, 1.3.3.6, 1.3.8.8, 1.3.8.7), encoded by fadE [SFxv_0288].
- Tetradecenoyl-CoA (n-C14:1CoA) <-> Trans-Tetradec-2-enoyl-CoA in the cytosol. 3-cis-2-trans-enoyl-CoA isomerase (EC 5.3.3.8), encoded by fadB [SFxv_4275].
- (S)-3-Hydroxytetradecanoyl-CoA <-> H2O + Trans-Tetradec-2-enoyl-CoA in the cytosol. 3-hydroxyacyl-CoA dehydratase (3-hydroxytetradecanoyl-CoA) (EC 4.2.1.17, 4.2.1.74), encoded by fadB [SFxv_4275] or fadJ [SFxv_2664].
- FAD + Stearoyl-CoA (n-C18:0CoA) <-> FADH2 + Trans-Octadec-2-enoyl-CoA in the cytosol. Acyl-CoA dehydrogenase (octadecanoyl-CoA), encoded by fadE [SFxv_0288].
- Octadecenoyl-CoA (n-C18:1CoA) <-> Trans-Octadec-2-enoyl-CoA in the cytosol. 3-cis-2-trans-enoyl-CoA isomerase (EC 5.3.3.8), encoded by fadB [SFxv_4275].
- (S)-3-Hydroxyoctadecanoyl-CoA <-> H2O + Trans-Octadec-2-enoyl-CoA in the cytosol. 3-hydroxyacyl-CoA dehydratase (3-hydroxyoctadecanoyl-CoA) (EC 4.2.1.134, 4.2.1.17), encoded by fadB [SFxv_4275] or fadJ [SFxv_2664].
- Hexadecenoyl-CoA (n-C16:1CoA) <-> Trans-Hexadec-2-enoyl-CoA in the cytosol. 3-cis-2-trans-enoyl-CoA isomerase (EC 5.3.3.8), encoded by fadB [SFxv_4275].
- FAD + Palmitoyl-CoA (n-C16:0CoA) <-> FADH2 + Trans-Hexadec-2-enoyl-CoA in the cytosol. Acyl-CoA dehydrogenase (hexadecanoyl-CoA) (EC 1.3.99.3, 1.3.8.9, 1.3.99.-, 1.3.3.6, 1.3.8.8, 1.3.8.7), encoded by fadE [SFxv_0288].
- (S)-3-Hydroxyhexadecanoyl-CoA <-> H2O + Trans-Hexadec-2-enoyl-CoA in the cytosol. 3-hydroxyacyl-CoA dehydratase (3-hydroxyhexadecanoyl-CoA) (EC 4.2.1.17, 4.2.1.74), encoded by fadB [SFxv_4275] or fadJ [SFxv_2664].
- Hexadecenoyl-CoA (n-C16:1CoA) -> Trans-Hexadec-2-enoyl-CoA in the cytosol. 3-cis-2-trans-enoyl-CoA isomerase (EC 5.3.3.8), encoded by fadB [SFxv_4275].
- Octadecenoyl-CoA (n-C18:1CoA) -> Trans-Octadec-2-enoyl-CoA in the cytosol. 3-cis-2-trans-enoyl-CoA isomerase (EC 5.3.3.8), encoded by fadB [SFxv_4275].
- Tetradecenoyl-CoA (n-C14:1CoA) -> Trans-Tetradec-2-enoyl-CoA in the cytosol. 3-cis-2-trans-enoyl-CoA isomerase (EC 5.3.3.8), encoded by fadB [SFxv_4275].
- 2 Acetyl-CoA <-> Acetoacetyl-CoA + CoA in the cytosol. Acetyl-CoA C-acetyltransferase (EC 2.3.1.9), encoded by fadI [SFxv_2665] or fadA [SFxv_4274].
- Acetoacetyl-CoA + H+ + NADH <-> (S)-3-Hydroxybutanoyl-CoA + NAD+ in the cytosol. 3-hydroxyacyl-CoA dehydrogenase (acetoacetyl-CoA) (EC 1.1.1.35), encoded by fadB [SFxv_4275] or fadJ [SFxv_2664].
- (S)-3-Hydroxybutanoyl-CoA + NAD+ -> Acetoacetyl-CoA + H+ + NADH in the cytosol. 3-hydroxyacyl-CoA dehydrogenase (acetoacetyl-CoA) (EC 1.1.1.35), encoded by fadB [SFxv_4275] or fadJ [SFxv_2664].
- Acetyl-CoA + Butanoyl-CoA <-> 3-Oxohexanoyl-CoA + CoA in the cytosol. Acetyl-CoA C-acyltransferase (butanoyl-CoA) (r) (EC 2.3.1.9, 2.3.1.16), encoded by fadI [SFxv_2665] or fadA [SFxv_4274].
- 3-Oxohexanoyl-CoA + H+ + NADH <-> (S)-3-Hydroxyhexanoyl-CoA + NAD+ in the cytosol. 3-hydroxyacyl-CoA dehydrogenase (3-oxohexanoyl-CoA) (EC 1.1.1.35, 1.1.1.211), encoded by fadB [SFxv_4275] or fadJ [SFxv_2664].
- (S)-3-Hydroxyhexanoyl-CoA + NAD+ -> 3-Oxohexanoyl-CoA + H+ + NADH in the cytosol. 3-hydroxyacyl-CoA dehydrogenase (3-oxohexanoyl-CoA) (EC 1.1.1.35, 1.1.1.211), encoded by fadB [SFxv_4275] or fadJ [SFxv_2664].
- Acetyl-CoA + Hexanoyl-CoA (n-C6:0CoA) <-> 3-Oxooctanoyl-CoA + CoA in the cytosol. Acetyl-CoA C-acyltransferase (hexanoyl-CoA) (r) (EC 2.3.1.9), encoded by fadI [SFxv_2665] or fadA [SFxv_4274].
- 3-Oxooctanoyl-CoA + H+ + NADH <-> (S)-3-Hydroxyoctanoyl-CoA + NAD+ in the cytosol. 3-hydroxyacyl-CoA dehydrogenase (3-oxooctanoyl-CoA) (EC 1.1.1.35, 1.1.1.211), encoded by fadB [SFxv_4275] or fadJ [SFxv_2664].
- (S)-3-Hydroxyoctanoyl-CoA + NAD+ -> 3-Oxooctanoyl-CoA + H+ + NADH in the cytosol. 3-hydroxyacyl-CoA dehydrogenase (3-oxooctanoyl-CoA) (EC 1.1.1.35, 1.1.1.211), encoded by fadJ [SFxv_2664] or fadB [SFxv_4275].
- Acetyl-CoA + Octanoyl-CoA (n-C8:0CoA) <-> 3-Oxodecanoyl-CoA + CoA in the cytosol. Acetyl-CoA C-acyltransferase (octanoyl-CoA) (r) (EC 2.3.1.9, 2.3.1.16), encoded by fadI [SFxv_2665] or fadA [SFxv_4274].
- 3-Oxodecanoyl-CoA + H+ + NADH <-> (S)-3-Hydroxydecanoyl-CoA + NAD+ in the cytosol. 3-hydroxyacyl-CoA dehydrogenase (3-oxodecanoyl-CoA) (EC 1.1.1.35, 1.1.1.211), encoded by fadB [SFxv_4275] or fadJ [SFxv_2664].
- (S)-3-Hydroxydecanoyl-CoA + NAD+ -> 3-Oxodecanoyl-CoA + H+ + NADH in the cytosol. 3-hydroxyacyl-CoA dehydrogenase (3-oxodecanoyl-CoA) (EC 1.1.1.35, 1.1.1.211), encoded by fadB [SFxv_4275] or fadJ [SFxv_2664].
- Acetyl-CoA + Decanoyl-CoA (n-C10:0CoA) <-> 3-Oxododecanoyl-CoA + CoA in the cytosol. Acetyl-CoA C-acyltransferase (decanoyl-CoA) (r) (EC 2.3.1.9), encoded by fadI [SFxv_2665] or fadA [SFxv_4274].
- 3-Oxododecanoyl-CoA + H+ + NADH <-> (S)-3-Hydroxydodecanoyl-CoA + NAD+ in the cytosol. 3-hydroxyacyl-CoA dehydrogenase (3-oxododecanoyl-CoA) (EC 1.1.1.35, 1.1.1.211), encoded by fadB [SFxv_4275] or fadJ [SFxv_2664].
- (S)-3-Hydroxydodecanoyl-CoA + NAD+ -> 3-Oxododecanoyl-CoA + H+ + NADH in the cytosol. 3-hydroxyacyl-CoA dehydrogenase (3-oxododecanoyl-CoA) (EC 1.1.1.35, 1.1.1.211), encoded by fadB [SFxv_4275] or fadJ [SFxv_2664].
- Acetyl-CoA + Dodecanoyl-CoA (n-C12:0CoA) <-> 3-Oxotetradecanoyl-CoA + CoA in the cytosol. Acetyl-CoA C-acyltransferase (dodecanoyl-CoA) (r) (EC 2.3.1.9, 2.3.1.16), encoded by fadI [SFxv_2665] or fadA [SFxv_4274].
- 3-Oxotetradecanoyl-CoA + H+ + NADH <-> (S)-3-Hydroxytetradecanoyl-CoA + NAD+ in the cytosol. 3-hydroxyacyl-CoA dehydrogenase (3-oxotetradecanoyl-CoA) (EC 1.1.1.35, 1.1.1.211), encoded by fadB [SFxv_4275] or fadJ [SFxv_2664].
- (S)-3-Hydroxytetradecanoyl-CoA + NAD+ -> 3-Oxotetradecanoyl-CoA + H+ + NADH in the cytosol. 3-hydroxyacyl-CoA dehydrogenase (3-oxotetradecanoyl-CoA) (EC 1.1.1.35, 1.1.1.211), encoded by fadB [SFxv_4275] or fadJ [SFxv_2664].
- Acetyl-CoA + Tetradecanoyl-CoA (n-C14:0CoA) <-> 3-Oxohexadecanoyl-CoA + CoA in the cytosol. Acetyl-CoA C-acyltransferase (tetradecanoyl-CoA) (r) (EC 2.3.1.9, 2.3.1.16, 2.3.1.155), encoded by fadI [SFxv_2665] or fadA [SFxv_4274].
- 3-Oxohexadecanoyl-CoA + H+ + NADH <-> (S)-3-Hydroxyhexadecanoyl-CoA + NAD+ in the cytosol. 3-hydroxyacyl-CoA dehydrogenase (3-oxohexadecanoyl-CoA) (EC 1.1.1.35, 1.1.1.211), encoded by fadB [SFxv_4275] or fadJ [SFxv_2664].
- (S)-3-Hydroxyhexadecanoyl-CoA + NAD+ -> 3-Oxohexadecanoyl-CoA + H+ + NADH in the cytosol. 3-hydroxyacyl-CoA dehydrogenase (3-oxohexadecanoyl-CoA) (EC 1.1.1.35, 1.1.1.211), encoded by fadB [SFxv_4275] or fadJ [SFxv_2664].
- 3-Oxooctadecanoyl-CoA + CoA <-> Acetyl-CoA + Palmitoyl-CoA (n-C16:0CoA) in the cytosol. Acetyl-CoA acyltransferase (hexadecanoyl-CoA), (r), encoded by fadI [SFxv_2665] or fadA [SFxv_4274].
- Acetyl-CoA + ATP + Bicarbonate -> ADP + H+ + Malonyl CoA + Phosphate in the cytosol. Acetyl-CoA carboxylase (EC 6.4.1.2), encoded by accA [SFxv_0185] and accD [SFxv_2637] and accB [SFxv_3606] and accC [SFxv_3607].
- Acyl carrier protein + Malonyl CoA <-> CoA + Malonyl-[acyl-carrier protein] in the cytosol. Malonyl-CoA-ACP transacylase (EC 2.3.1.85, 2.3.1.86, 2.3.1.0, 2.3.1.39, 2.3.1.-), encoded by acpP [SFxv_1250] and fabD [SFxv_1248].
- Acetyl-ACP + H+ + Malonyl-[acyl-carrier protein] -> Acyl carrier protein + Acetoacetyl-ACP + CO2 in the cytosol. Beta-ketoacyl-ACP synthase (EC 2.3.1.180, 2.3.1.85, 2.3.1.86, 2.3.1.179, 2.3.1.-, 2.3.1.41), encoded by fabB [SFxv_2644] or fabF [SFxv_1251].
- Acyl carrier protein + Acetyl-CoA <-> Acetyl-ACP + CoA in the cytosol. Acetyl-CoA ACP transacylase (EC 2.3.1.180, 2.3.1.85, 2.3.1.86, 2.3.1.179, 2.3.1.-, 2.3.1.38, 2.3.1.41), encoded by acpP [SFxv_1250] and fabH [SFxv_1247].
- Acetyl-CoA + H+ + Malonyl-[acyl-carrier protein] -> Acetoacetyl-ACP + CO2 + CoA in the cytosol. Beta-ketoacyl-ACP synthase (2) (EC 2.3.1.180), encoded by fabH [SFxv_1247].
- H+ + Malonyl-[acyl-carrier protein] -> Acetyl-ACP + CO2 in the cytosol. Malonyl-ACP decarboxylase (EC 4.1.1.87), encoded by fabB [SFxv_2644].
- 3-Oxooctadecanoyl-CoA + H+ + NADH <-> (S)-3-Hydroxyoctadecanoyl-CoA + NAD+ in the cytosol. 3-hydroxyacyl-CoA dehydrogenase (3-oxooctadecanoyl-CoA), peroxisomal (EC 1.1.1.35), encoded by fadB [SFxv_4275] or fadJ [SFxv_2664].
- (S)-3-Hydroxyoctadecanoyl-CoA + NAD+ -> 3-Oxooctadecanoyl-CoA + H+ + NADH in the cytosol. 3-hydroxyacyl-CoA dehydrogenase (3-oxooctadecanoyl-CoA) (EC 1.1.1.35), encoded by fadB [SFxv_4275] or fadJ [SFxv_2664].

Genes: fadI, fadA, accA, accD, accB, accC, fadE, acpP, fabH, fadB, fadJ, fabB, fabF, fabD